MNXR200939: reaction in the MetaNetX namespace

Reaction: a 1,2-diacyl-sn-glycero-3-phosphoethanolamine (MNXM1108118) + [protein]-C-terminal L-amino acid-glycine (MNXM1563232) = [protein]-C-terminal L-amino acid-glycyl-phosphatidylethanolamide (MNXM1563231) + H2O (WATER)
Not balanced or not checked.

The same reaction in each source database:
- Rhea 67548: [protein]-C-terminal L-amino acid-glycyl-phosphatidylethanolamide + H2O = [protein]-C-terminal L-amino acid-glycine + a 1,2-diacyl-sn-glycero-3-phosphoethanolamine
